Left side:
- (E)-undecyltyrazolone: CHEBI:747670; formula C21H29NO3, charge 0
Right side:
- (Z)-undecyltyrazolone: CHEBI:747671; formula C21H29NO3, charge 0
Status: approved, chemically balanced.

Literature: PMID:37328106, PMID:34099916

These participants make up RHEA:89003: (E)-undecyltyrazolone = (Z)-undecyltyrazolone
Cross-references: MetaCyc RXN-25776
Comment: This reaction can occur spontaneously.
Specific form of: an (E)-alkyltyrazolone = an (Z)-alkyltyrazolone (RHEA:88375)
